MNXR130401: beta-N-acetylhexosaminidase

Reaction: 4-Methylumbelliferyl-beta-N-acetylgalactosaminide + H2O = N-acetyl-beta-D-galactosamine + 4-methylumbelliferone
Not balanced or not checked.
Compounds:
- 4-Methylumbelliferyl-beta-N-acetylgalactosaminide (MNXM166440; sabiorkM:26375)
- H2O (WATER; mnx:WATER), H2O, charge 0, SMILES [H]O[H]
- N-acetyl-beta-D-galactosamine (MNXM2543; chebi:28497), C8H15NO6, charge 0, SMILES CC(=O)N[C@@H]1[C@@H](O)[C@@H](O)[C@@H](CO)O[C@H]1O
- 4-methylumbelliferone (MNXM3866; chebi:17224), C10H8O3, charge 0, SMILES CC1=CC(=O)OC2=C1C=CC(O)=C2
EC numbers: 3.2.1.52 (beta-N-acetylhexosaminidase)

The same reaction in each source database:
- SABIO-RK 11306: H2O + 4-Methylumbelliferyl-beta-N-acetylgalactosaminide = 4-Methylumbelliferone + N-Acetyl-beta-D-galactosamine
